# FOXM1
Type: protein
Organism: Homo sapiens
Identifier: Q08050
Protein name: Forkhead box protein M1

Curated causal relations that act on it:
USP5 (Ubiquitin carboxyl-terminal hydrolase 5) stabilizes FOXM1 by deubiquitination.
  Evidence (PMID 26912724; Homo sapiens, HEK-293T cell): Wnt signaling activation inhibits FoxM1 phosphorylation by GSK3-Axin complex and leads to interaction between FoxM1 and deubiquitinating enzyme USP5, thereby deubiquitination and stabilization of FoxM1.

CDK1 (Cyclin-dependent kinase 1) up-regulates FOXM1 by phosphorylation at Ser251 (MIQFAINsTERKRMT), Thr611 (ETLPISStPSKSVLP); acting in CyclinB/CDK1.
  Evidence (PMID 19737929; Homo sapiens): A conserved phosphorylation site within the forkhead domain of foxm1b is required for its activation by cyclin-cdk1the phosphorylation at ser-251 is critical for the activation of foxm1.
  Evidence (PMID 19737929; Homo sapiens): A conserved phosphorylation site within the forkhead domain of foxm1b is required for its activation by cyclin-cdk1further analysis reveals that the leu-641 residue within an lxl motif is required for the recruitment of the cyclin-cdk complex, and the thr-596 residue is a critical cdk1 phosphorylation site within the activation domain of foxm1b. Cdk-dependent phosphorylation stimulates the foxm1b transcriptional activity

CDK2 (Cyclin-dependent kinase 2) up-regulates the activity of FOXM1 by phosphorylation at Thr611 (ETLPISStPSKSVLP).
  Evidence (PMID 15024056; U2-OS cell): We demonstrated that FoxM1B transcriptional activity requires binding of either S-phase or M-phase Cdk-cyclin complexes to mediate efficient Cdk phosphorylation of the FoxM1B Thr 596 residue, which is essential for recruitment of p300/CBP coactivator proteins.

CDK4 (Cyclin-dependent kinase 4) up-regulates FOXM1 by phosphorylation at Thr620 (SKSVLPRtPESWRLT), Thr611 (ETLPISStPSKSVLP), Ser4 (sPRRPLIL), Thr627 (TPESWRLtPPAKVGG).
  Evidence (PMID 22094256; Homo sapiens): We identified the forkhead box m1 (foxm1) transcription factor as a common critical phosphorylation target. Cdk4/6 stabilize and activate foxm1these data identify five overlapping in vivo and in vitro cdk4/6 target sites in foxm1 (s4, s35, t611, t620 and t627)
  Evidence (PMID 22094256; Homo sapiens): We identified the forkhead box m1 (foxm1) transcription factor as a common critical phosphorylation target. Cdk4/6 stabilize and activate foxm1, thereby maintain expression of g1/s phase genes, suppress the levels of reactive oxygen species (ros), and protect cancer cells from senescence.

CHEK1 (Serine/threonine-protein kinase Chk1) up-regulates the activity of FOXM1 by phosphorylation.
  Evidence (PMID 23706767; Homo sapiens): In addition, upon treatment with genotoxic agents, the checkpoint kinases Chk1 and Chk2 also phosphorylate and activate FOXM1.

CHEK2 (Serine/threonine-protein kinase Chk2) up-regulates FOXM1 by phosphorylation at Ser376 (PLLPRVSsYLVPIQF).
  Evidence (PMID 17101782; Homo sapiens, U2-OS cell): Chk2 mediates stabilization of the foxm1 transcription factor to stimulate expression of dna repair genesthis phosphorylation of foxm1 on serine residue 361 caused increased stability of the foxm1 protein

CyclinB/CDK1 (complex: CDK1, CCNB1) up-regulates FOXM1 by phosphorylation at Thr611 (ETLPISStPSKSVLP), Ser251 (MIQFAINsTERKRMT).
  Evidence (PMID 19737929; Homo sapiens): A conserved phosphorylation site within the forkhead domain of foxm1b is required for its activation by cyclin-cdk1further analysis reveals that the leu-641 residue within an lxl motif is required for the recruitment of the cyclin-cdk complex, and the thr-596 residue is a critical cdk1 phosphorylation site within the activation domain of foxm1b. Cdk-dependent phosphorylation stimulates the foxm1b transcriptional activity
  Evidence (PMID 19737929; Homo sapiens): A conserved phosphorylation site within the forkhead domain of foxm1b is required for its activation by cyclin-cdk1the phosphorylation at ser-251 is critical for the activation of foxm1.

HIPK2 (Homeodomain-interacting protein kinase 2) up-regulates the activity of FOXM1 by phosphorylation.
  Evidence (PMID 30609136; Homo sapiens): In conclusion, the phosphorylation of FOXM1 by HIPK2 can promote FOXM1 transcription activity and cell proliferation in RCC, thus, indicating a potential mechanism for the treatment of human RCC in the future.

MELK (Maternal embryonic leucine zipper kinase) up-regulates the activity of FOXM1 by phosphorylation.
  Evidence (PMID 23404835; Homo sapiens): MELK Activates FOXM1 Transcriptional Activity Leading to Upregulation of Mitotic Gene Expression. The autoradiogram clearly shows in vitro phosphorylation of FOXM1 by MELK and CDK2 and cyclinA.

PLK1 (Serine/threonine-protein kinase PLK1) up-regulates FOXM1 by phosphorylation at Ser739 (SKILLDIsFPGLDED), Ser730 (VLDTMNDsLSKILLD).
  Evidence (PMID 19737929; Homo sapiens): It has been reported that plk1 could directly phosphorylate foxm1 at ser-715 and ser-724 for full activation and proper mitotic progression

SRC (Proto-oncogene tyrosine-protein kinase Src) up-regulates the activity of FOXM1 by phosphorylation.
  Evidence (PMID 19665017; Homo sapiens): Hence, c-Src-dependent phosphorylation of MPP2 could be part of a negative feedback loop within the circuitry that modulates c-Src activity by MPP2.

TEAD1 (Transcriptional enhancer factor TEF-1) increases the expression of FOXM1 by transcriptional regulation (indirect).
  Evidence (PMID 22286761; Homo sapiens): Yap directly induced the transcription of ccnd1 and foxm1, in cooperation with tead transcription factor.

GSK3B (Glycogen synthase kinase-3 beta) destabilizes FOXM1 by phosphorylation at Ser474 (S-->A).
  Evidence (PMID 26912724; Homo sapiens, HEK-293T cell): GSK3 phosphorylates FoxM1 on serine 474 which induces FoxM1 ubiquitination mediated by FBXW7.

SCF-FBW7 (complex: SKP1, CUL1, FBXW7) destabilizes FOXM1 by ubiquitination.
  Evidence (PMID 26912724; Homo sapiens, HEK-293T cell): GSK3 phosphorylates FoxM1 on serine 474 which induces FoxM1 ubiquitination mediated by FBXW7.